Diglucosyl-diacylglycerol biosynthesis: steps and enzymes across species

Class: Glycolipid metabolism. Curated in 40 organisms.

Members:
- Processive diacylglycerol beta-glucosyltransferase (EC 2.4.1.315), 38 proteins: a 1,2-diacyl-3-O-(beta-D-glucopyranosyl)-sn-glycerol + UDP-alpha-D-glucose = a 1,2-diacyl-3-O-(beta-D-Glc-(1->6)-beta-D-Glc)-sn-glycerol + UDP + H(+); a 1,2-diacyl-sn-glycerol + UDP-alpha-D-glucose = a 1,2-diacyl-3-O-(beta-D-glucopyranosyl)-sn-glycerol + UDP + H(+)
- Phosphoglucomutase (EC 5.4.2.2), 14 proteins: alpha-D-glucose 1-phosphate = alpha-D-glucose 6-phosphate
- UTP--glucose-1-phosphate uridylyltransferase (EC 2.7.7.9), 13 proteins: alpha-D-glucose 1-phosphate + UTP + H(+) = UDP-alpha-D-glucose + diphosphate
- UTP--glucose-1-phosphate uridylyltransferase 1 (EC 2.7.7.9), 1 protein: alpha-D-glucose 1-phosphate + UTP + H(+) = UDP-alpha-D-glucose + diphosphate
- UTP--glucose-1-phosphate uridylyltransferase 2 (EC 2.7.7.9), 1 protein: alpha-D-glucose 1-phosphate + UTP + H(+) = UDP-alpha-D-glucose + diphosphate
- UTP--glucose-1-phosphate uridylyltransferase YngB (EC 2.7.7.9), 1 protein: alpha-D-glucose 1-phosphate + UTP + H(+) = UDP-alpha-D-glucose + diphosphate
- Processive diacylglycerol alpha-glucosyltransferase (EC 2.4.1.208, 2.4.1.337), 1 protein: a 1,2-diacyl-sn-glycerol + UDP-alpha-D-glucose = a 1,2-diacyl-3-O-(alpha-D-glucopyranosyl)-sn-glycerol + UDP + H(+); a 1,2-diacyl-3-O-(alpha-D-glucopyranosyl)-sn-glycerol + UDP-alpha-D-glucose = a 1,2-diacyl-3-O-[alpha-D-glucosyl-(1-> 2)-alpha-D-glucosyl]-sn-glycerol + UDP + H(+)
- Processive diacylglycerol beta-glycosyltransferase (EC 2.4.1.-), 1 protein: a 1,2-diacyl-sn-glycerol + UDP-alpha-D-glucose = a 1,2-diacyl-3-O-(beta-D-glucopyranosyl)-sn-glycerol + UDP + H(+); a 1,2-diacyl-sn-glycerol + UDP-alpha-D-galactose = a 1,2-diacyl-3-O-(beta-D-galactosyl)-sn-glycerol + UDP + H(+); a 1,2-diacyl-3-O-(beta-D-glucopyranosyl)-sn-glycerol + UDP-alpha-D-glucose = a 1,2-diacyl-3-O-(beta-D-Glc-(1->6)-beta-D-Glc)-sn-glycerol + UDP + H(+); a 1,2-diacyl-3-O-(beta-D-galactosyl)-sn-glycerol + UDP-alpha-D-galactose = a 1,2-diacyl-3-O-[beta-D-galactosyl-(1->6)-beta-D-galactosyl]-sn-glycerol + UDP + H(+)
